Ortholog: matrix metalloproteinase-2 (gelatinase A)
KEGG ortholog K01398
Symbol: MMP2
EC: 3.4.24.24

Pathways
Endocrine resistance (map01522)
Leukocyte transendothelial migration (map04670)
GnRH signaling pathway (map04912)
Estrogen signaling pathway (map04915)
Relaxin signaling pathway (map04926)
AGE-RAGE signaling pathway in diabetic complications (map04933)
Pathways in cancer (map05200)
Proteoglycans in cancer (map05205)
Bladder cancer (map05219)
Diabetic cardiomyopathy (map05415)
Fluid shear stress and atherosclerosis (map05418)

Diseases
Penile cancer (H00025)
Choriocarcinoma (H00028)
Torg syndrome (H00472)

Functional classification
KEGG Orthology (KO) > Brite Hierarchies > Protein families: metabolism > Peptidases and inhibitors
Enzymes > 3. Hydrolases > 3.4  Acting on peptide bonds (peptidases) > 3.4.24  Metalloendopeptidases > 3.4.24.24  gelatinase A
Peptidases and inhibitors > Metallo peptidases > Family M10

Genes in model organisms
Homo sapiens (human): MMP2
Mus musculus (house mouse): Mmp2
Rattus norvegicus (rat): Mmp2
Danio rerio (zebrafish): mmp2

References
Collier IE et al. H-ras oncogene-transformed human bronchial epithelial cells (TBE-1) secrete a single metalloprotease capable of degrading basement membrane collagen. J Biol Chem 263:6579-87 (1988) PMID:2834383
Fanjul-Fernandez M et al. Matrix metalloproteinases: evolution, gene regulation and functional analysis in mouse models. Biochim Biophys Acta 1803:3-19 (2010) doi:10.1016/j.bbamcr.2009.07.004
Amalinei C et al. Biology of metalloproteinases. Rom J Morphol Embryol 48:323-34 (2007)
